Text mining of the figure suggests these Homo sapiens genes: ATM, POLI, PPM1G, MEPCE, LARP7

Caption: Model depicting the functional interplay between PPM1G, the 7SK snRNP, and ATM kinase during the activation of the NF-κB transcriptional program in response to DNA damage. In response to double-strand breaks (DSB), ATM activates the NF-κB signaling pathway through phosphorylation of the NEMO subunit of the IKK complex, which in turn phosphorylates the NF-κB inhibitor (IκB), leading to its ubiquitination (Ub) and proteasomal degradation. NF-κB translocates to the nucleus, where it recruits ATM-phosphorylated PPM1G to target genes such as the IL-8 gene, dephosphorylating and releasing the P-TEFb kinase from the promoter-bound 7SK snRNP complex. Upon its release, P-TEFb phosphorylates (P) paused Pol II in proximity to the transcription start site (TSS) to promote transcriptional pause release. After releasing P-TEFb, the inhibitory snRNP subunits are evicted from chromatin, and phosphorylated PPM1G binds 7SK RNA along with Hexim1 to prevent the reassociation of P-TEFb back into the snRNP to sustain transcription elongation. Once the damage is resolved, this regulatory circuitry subsides, PPM1G is dislodged from the snRNP, and P-TEFb is recycled back to promote the formation of the inhibitory 7SK snRNP at the promoter, thereby blocking Pol II pause release.
Paper: PPM1G Binds 7SK RNA and Hexim1 To Block P-TEFb Assembly into the 7SK snRNP and Sustain Transcription Elongation. Swapna Aravind Gudipaty, et al. Mol Cell Biol. 2015 Nov;35(22):3810-3828. PMC4609742, F9
Pathway figure: Model depicting the functional interplay between PPM1G, the 7SK snRNP, and ATM kinase during the activation of the NFKB transcriptional program in response to DNA damage
